Reaction: L-Tyrosine + 4-Hydroxyphenylglyoxylate <-> 3-(4-Hydroxyphenyl)pyruvate + L-4-Hydroxyphenylglycine (SABIO-RK)
Pathways: Biosynthesis of secondary metabolites; Biosynthesis of vancomycin group antibiotics; Metabolic pathways; Monobactam biosynthesis
KEGG Reaction: R06626